Possible Homo sapiens genes, matched automatically to the figure's text: KHK, GCK, GPI, NLRP3

Caption: Key: pink back-filled metabolites, glycolytic intermediates increased in unscheduled glycolysis; red arrows: pathways of pathogenesis initiated by unscheduled glycolysis in hepatocytes; and blue metabolites and arrows: metabolism of fructose. Names of enzymes are given in italics. The nuclear translocation of GCK and GKRP is not shown for clarity
Paper: Molecular mechanisms of metabolic dysfunction-associated steatotic liver disease (MASLD): functional analysis of glucose and fructose metabolism pathways. Naila Rabbani, et al. Clin Sci (Lond). 2025 Nov;139(21). PMC12687463, F1
Pathway figure: Unscheduled glycolysis and glycolytic overload in the initiation of metabolic dysfunction-associated steatotic liver disease
